Effects of low-frequency ultrasound in PTX-resistant PC-3 cells
Low-frequency ultrasound enhances chemotherapy sensitivity and induces autophagy in PTX-resistant PC-3 cells via the endoplasmic reticulum stress-mediated PI3K/Akt/mTOR signaling pathway. Yuqi Wu, et al. Onco Targets Ther. 2018;11:5621-5630. PMC6141110, F5

Schematic showing the molecular mechanisms underlying the effects of low-frequency ultrasound in PTX-resistant PC-3 cells.Notes: Ultrasound induces apoptosis and enhances chemotherapy sensitivity through ER-mediated PI3K/AKT/mTOR signaling pathway in PTX-resistant PC-3 cells. Ultrasound-induced autophagy acts as a cytoprotector during low-frequency ultrasound-mediated reversal of drug resistance. Ultrasound induces autophagy by ER-mediated PI3K/AKT/mTOR signaling pathway in PTX-resistant PC-3 cells. However, inhibition of autophagy can promote PI3K/AKT/mTOR signaling.Abbreviation: ER, endoplasmic reticulum.

Possible Homo sapiens genes, matched automatically to the figure's text: MTOR, AKT3, PIK3R3, BCL2, PIK3CA, PIK3CB, PIK3CD, PIK3CG, AKT2, PIK3R5, AKT1, PIK3R4, PIK3R6, NFKB1
